Choline (part 6 of 28)
Mus musculus, Comparative Toxicogenomics Database, MeSH D002794

- fuzheng huayu inhibits the reaction [[Methionine deficiency co-treated with Choline deficiency] results in increased expression of COL1A1 mRNA] (PMID 38042390)
- [Methionine deficiency co-treated with Choline deficiency co-treated with Dietary Fats] results in increased expression of COL1A1 mRNA (PMID 31678261)
- [Methionine deficiency co-treated with Choline deficiency co-treated with Folic Acid deficiency] results in increased expression of COL1A1 mRNA (PMID 20548288, 20938992)
- [Methionine deficiency co-treated with Choline deficiency] results in increased expression of COL1A1 mRNA (PMID 19593819, 20697377, 22915297)
- [Methionine deficiency co-treated with Choline deficiency] results in increased expression of COL1A1 protein (PMID 39500482)
- NLRP3 protein affects the reaction [[Methionine deficiency co-treated with Choline deficiency] results in increased expression of COL1A1 mRNA] (PMID 39500482)
- NLRP3 protein affects the reaction [[Methionine deficiency co-treated with Choline deficiency] results in increased expression of COL1A1 protein] (PMID 39500482)
- NR0B2 protein promotes the reaction [Fenofibrate inhibits the reaction [[Methionine deficiency co-treated with Choline deficiency] results in increased expression of COL1A1 mRNA]] (PMID 19593819)
- obeticholic acid inhibits the reaction [[Methionine deficiency co-treated with Choline deficiency] results in increased expression of COL1A1 mRNA] (PMID 30745416)
- olaparib inhibits the reaction [[Methionine deficiency co-treated with Choline deficiency] results in increased expression of COL1A1 mRNA] (PMID 27984176)
- pirinixic acid inhibits the reaction [[Methionine deficiency co-treated with Choline deficiency] results in increased expression of COL1A1 mRNA] (PMID 19593819)
- Quercetin inhibits the reaction [[Methionine deficiency co-treated with Choline deficiency] results in increased expression of COL1A1 mRNA] (PMID 22915297)
- Resveratrol inhibits the reaction [[Methionine deficiency co-treated with Choline deficiency] results in increased expression of COL1A1 mRNA] (PMID 30745416)
- Smoke affects the reaction [[Methionine deficiency co-treated with Choline deficiency co-treated with Dietary Fats] results in increased expression of COL1A1 mRNA] (PMID 31678261)
- tianhuang inhibits the reaction [[Methionine deficiency co-treated with Choline deficiency] results in increased expression of COL1A1 mRNA] (PMID 38042390)
- Ursolic Acid inhibits the reaction [[Methionine deficiency co-treated with Choline deficiency] results in increased expression of COL1A1 mRNA] (PMID 39500482)
- Ursolic Acid inhibits the reaction [[Methionine deficiency co-treated with Choline deficiency] results in increased expression of COL1A1 protein] (PMID 39500482)
- alisol A 24-acetate inhibits the reaction [[Methionine deficiency co-treated with Choline deficiency] results in increased expression of COL1A2 mRNA] (PMID 27773935)
- Chenodeoxycholic Acid inhibits the reaction [[Methionine deficiency co-treated with Choline deficiency] results in increased expression of COL1A2 mRNA] (PMID 27773935)
- [Methionine deficiency co-treated with Choline deficiency co-treated with Folic Acid deficiency] results in increased expression of COL1A2 mRNA (PMID 20548288, 20938992)
- [Methionine deficiency co-treated with Choline deficiency] results in increased expression of COL1A2 mRNA (PMID 27773935)
- [Methionine deficiency co-treated with Choline deficiency co-treated with Folic Acid deficiency] results in decreased expression of COL20A1 mRNA (PMID 20938992)
- [Methionine deficiency co-treated with Choline deficiency co-treated with Folic Acid deficiency] results in increased expression of COL22A1 mRNA (PMID 20938992)
- [Methionine deficiency co-treated with Choline deficiency co-treated with Folic Acid deficiency] results in increased methylation of COL27A1 gene (PMID 20938992)
- [Methionine deficiency co-treated with Choline deficiency co-treated with Folic Acid deficiency] results in increased methylation of COL2A1 gene (PMID 20938992)
- [Methionine deficiency co-treated with Choline deficiency co-treated with Folic Acid deficiency] results in increased expression of COL3A1 mRNA (PMID 20548288, 20938992)
- [Methionine deficiency co-treated with Choline deficiency] results in increased expression of COL3A1 mRNA (PMID 22915297)
- Quercetin inhibits the reaction [[Methionine deficiency co-treated with Choline deficiency] results in increased expression of COL3A1 mRNA] (PMID 22915297)
- Choline inhibits the reaction [Cadmium Chloride results in increased expression of COL4A1 protein] (PMID 38241915)
- [Methionine deficiency co-treated with Choline deficiency co-treated with Dietary Fats] results in increased expression of COL4A1 mRNA (PMID 31678261)
- [Methionine deficiency co-treated with Choline deficiency co-treated with Folic Acid deficiency] results in increased expression of COL4A1 mRNA (PMID 20938992)
- [Methionine deficiency co-treated with Choline deficiency] results in increased expression of COL4A1 mRNA (PMID 28133511)
- Smoke affects the reaction [[Methionine deficiency co-treated with Choline deficiency co-treated with Dietary Fats] results in increased expression of COL4A1 mRNA] (PMID 31678261)
- [Methionine deficiency co-treated with Choline deficiency co-treated with Folic Acid deficiency] results in increased expression of COL4A6 mRNA (PMID 20548288, 20938992)
- [Methionine deficiency co-treated with Choline deficiency co-treated with Folic Acid deficiency] results in increased expression of COL5A2 mRNA (PMID 20548288, 20938992)
- [Methionine deficiency co-treated with Choline deficiency co-treated with Folic Acid deficiency] results in increased expression of COL6A1 mRNA (PMID 20548288, 20938992)
- [Methionine deficiency co-treated with Choline deficiency co-treated with Folic Acid deficiency] results in increased expression of COL6A3 mRNA (PMID 20938992)
- [Methionine deficiency co-treated with Choline deficiency co-treated with Folic Acid deficiency] results in increased expression of COL8A1 mRNA (PMID 20938992)
- [Methionine deficiency co-treated with Choline deficiency co-treated with Folic Acid deficiency] results in increased methylation of COL8A2 gene (PMID 20938992)
- [Methionine deficiency co-treated with Choline deficiency co-treated with Folic Acid deficiency] results in increased methylation of COLEC12 gene (PMID 20938992)
- [Methionine deficiency co-treated with Choline deficiency co-treated with Folic Acid deficiency] results in decreased methylation of COMMD7 gene (PMID 20938992)
- [Methionine deficiency co-treated with Choline deficiency co-treated with Folic Acid deficiency] results in decreased methylation of COMMD8 gene (PMID 20938992)
- [Methionine deficiency co-treated with Choline deficiency co-treated with Folic Acid deficiency] results in decreased methylation of and results in increased expression of COMTD1 (PMID 20938992)
- [Methionine deficiency co-treated with Choline deficiency co-treated with Folic Acid deficiency] results in decreased methylation of COMTD1 gene (PMID 20938992)
- [Methionine deficiency co-treated with Choline deficiency co-treated with Folic Acid deficiency] results in decreased expression of COQ5 mRNA (PMID 20938992)
- [Methionine deficiency co-treated with Choline deficiency co-treated with Folic Acid deficiency] results in decreased methylation of COQ9 gene (PMID 20938992)
- [Methionine deficiency co-treated with Choline deficiency co-treated with Folic Acid deficiency] results in increased expression of CORO1A mRNA (PMID 20938992)
- [Methionine deficiency co-treated with Choline deficiency co-treated with Folic Acid deficiency] results in increased methylation of CORO1A gene (PMID 20938992)
- [Methionine deficiency co-treated with Choline deficiency co-treated with Folic Acid deficiency] results in increased methylation of CORO6 gene (PMID 20938992)
- [Methionine deficiency co-treated with Choline deficiency co-treated with Folic Acid deficiency] results in increased expression of COTL1 mRNA (PMID 20938992)
- [Methionine deficiency co-treated with Choline deficiency co-treated with Folic Acid deficiency] results in increased methylation of COTL1 gene (PMID 20938992)
- [Methionine deficiency co-treated with Choline deficiency co-treated with Folic Acid deficiency] results in decreased methylation of COX10 gene (PMID 20938992)
- [Methionine deficiency co-treated with Choline deficiency co-treated with Folic Acid deficiency] results in decreased methylation of COX6A1 gene (PMID 20938992)
- [Methionine deficiency co-treated with Choline deficiency co-treated with Folic Acid deficiency] results in increased expression of COX6A2 mRNA (PMID 20938992)
- [Methionine deficiency co-treated with Choline deficiency co-treated with Folic Acid deficiency] results in increased methylation of COX7A2 gene (PMID 20938992)
- [Methionine deficiency co-treated with Choline deficiency co-treated with Folic Acid deficiency] results in decreased methylation of COX8A gene (PMID 20938992)
- [Methionine deficiency co-treated with Choline deficiency co-treated with Folic Acid deficiency] results in decreased methylation of CPD gene (PMID 20938992)
- [Methionine deficiency co-treated with Choline deficiency co-treated with Folic Acid deficiency] results in decreased methylation of CPEB1 gene (PMID 20938992)
- [Methionine deficiency co-treated with Choline deficiency co-treated with Folic Acid deficiency] results in increased methylation of CPEB2 gene (PMID 20938992)
- [Methionine deficiency co-treated with Choline deficiency co-treated with Folic Acid deficiency] results in increased methylation of CPLX2 gene (PMID 20938992)
- [Methionine deficiency co-treated with Choline deficiency co-treated with Folic Acid deficiency] results in decreased expression of CPNE6 mRNA (PMID 20938992)
- [Methionine deficiency co-treated with Choline deficiency co-treated with Folic Acid deficiency] results in increased expression of CPNE7 mRNA (PMID 20938992)
- [Methionine deficiency co-treated with Choline deficiency co-treated with Folic Acid deficiency] results in increased expression of CPNE8 mRNA (PMID 20938992)
- [Methionine deficiency co-treated with Choline deficiency co-treated with Folic Acid deficiency] results in increased methylation of and results in decreased expression of CPSF1 (PMID 20938992)
- [Methionine deficiency co-treated with Choline deficiency co-treated with Folic Acid deficiency] results in increased methylation of CPSF1 gene (PMID 20938992)
- [3,4,5,3',4'-pentachlorobiphenyl co-treated with Methionine deficiency co-treated with Choline deficiency] results in decreased expression of CPT1A mRNA (PMID 28973532)
- alisol A 24-acetate inhibits the reaction [[Methionine deficiency co-treated with Choline deficiency] results in decreased expression of CPT1A mRNA] (PMID 27773935)
- Chenodeoxycholic Acid inhibits the reaction [[Methionine deficiency co-treated with Choline deficiency] results in decreased expression of CPT1A mRNA] (PMID 27773935)
- [Methionine deficiency co-treated with Choline deficiency co-treated with 3,4,5,3',4'-pentachlorobiphenyl] results in decreased expression of CPT1A mRNA (PMID 28163111)
- [Methionine deficiency co-treated with Choline deficiency co-treated with aroclor 1260] results in decreased expression of CPT1A mRNA (PMID 28163111)
- [Methionine deficiency co-treated with Choline deficiency co-treated with aroclor 1260] results in increased expression of CPT1A mRNA (PMID 28163111)
- [Methionine deficiency co-treated with Choline deficiency co-treated with RXRA gene mutant form] results in decreased expression of CPT1A mRNA (PMID 18952117)
- [Methionine deficiency co-treated with Choline deficiency] results in decreased expression of CPT1A mRNA (PMID 27773935, 28163111)
- [Methionine deficiency co-treated with Choline deficiency] results in increased expression of CPT1A mRNA (PMID 23038002)
- pregna-4,17-diene-3,16-dione inhibits the reaction [alisol A 24-acetate inhibits the reaction [[Methionine deficiency co-treated with Choline deficiency] results in decreased expression of CPT1A mRNA]] (PMID 27773935)
- Tamoxifen inhibits the reaction [[Methionine deficiency co-treated with Choline deficiency] results in increased expression of CPT1A mRNA] (PMID 23038002)
- [Methionine deficiency co-treated with Choline deficiency co-treated with Folic Acid deficiency] results in increased expression of CPT1B mRNA (PMID 20938992)
- [Methionine deficiency co-treated with Choline deficiency co-treated with Folic Acid deficiency] results in increased expression of CPXM1 mRNA (PMID 20938992)
- [Methionine deficiency co-treated with Choline deficiency co-treated with Folic Acid deficiency] results in increased expression of CPZ mRNA (PMID 20938992)
- [Methionine deficiency co-treated with Choline deficiency co-treated with Folic Acid deficiency] results in decreased methylation of CRABP1 gene (PMID 20938992)
- [Methionine deficiency co-treated with Choline deficiency co-treated with Folic Acid deficiency] results in decreased methylation of CRADD gene (PMID 20938992)
- [Methionine deficiency co-treated with Choline deficiency co-treated with Folic Acid deficiency] results in decreased methylation of CRAMP1 gene (PMID 20938992)
- [Methionine deficiency co-treated with Choline deficiency co-treated with Folic Acid deficiency] results in increased methylation of CRAT gene (PMID 20938992)
- [Methionine deficiency co-treated with Choline deficiency co-treated with Folic Acid deficiency] results in decreased methylation of CRBN gene (PMID 20938992)
- [Methionine deficiency co-treated with Choline deficiency co-treated with Folic Acid deficiency] results in increased expression of CREB1 mRNA (PMID 20938992)
- [Methionine deficiency co-treated with Choline deficiency co-treated with Folic Acid deficiency] results in increased expression of CREB5 mRNA (PMID 20938992)
- [Methionine deficiency co-treated with Choline deficiency co-treated with Folic Acid deficiency] results in decreased methylation of CREBBP gene (PMID 20938992)
- [Methionine deficiency co-treated with Choline deficiency co-treated with Folic Acid deficiency] results in increased expression of CREG2 mRNA (PMID 20938992)
- [Methionine deficiency co-treated with Choline deficiency co-treated with Folic Acid deficiency] results in increased expression of CRIP1 mRNA (PMID 20938992)
- [Methionine deficiency co-treated with Choline deficiency co-treated with Folic Acid deficiency] results in decreased expression of CRKL mRNA (PMID 20938992)
- [Methionine deficiency co-treated with Choline deficiency co-treated with Folic Acid deficiency] results in increased methylation of CRLF1 gene (PMID 20938992)
- [Methionine deficiency co-treated with Choline deficiency co-treated with Folic Acid deficiency] results in decreased methylation of CRY2 gene (PMID 20938992)
- [Methionine deficiency co-treated with Choline deficiency co-treated with Folic Acid deficiency] results in decreased expression of CRYBB3 mRNA (PMID 20938992)
- [Methionine deficiency co-treated with Choline deficiency co-treated with Folic Acid deficiency] results in increased expression of CRYM mRNA (PMID 20938992)
- [Methionine deficiency co-treated with Choline deficiency co-treated with Folic Acid deficiency] results in increased methylation of CRYZL1 gene (PMID 20938992)
- [Methionine deficiency co-treated with Choline deficiency co-treated with Folic Acid deficiency] results in increased expression of CSDC2 mRNA (PMID 20938992)
- [Methionine deficiency co-treated with Choline deficiency co-treated with Folic Acid deficiency] results in decreased methylation of CSDE1 gene (PMID 20938992)
- [Methionine deficiency co-treated with Choline deficiency co-treated with Folic Acid deficiency] results in decreased methylation of CSE1L gene (PMID 20938992)
- [Dietary Fats co-treated with Choline deficiency] results in increased expression of CSF1 protein (PMID 29246445)
- [PANX1 gene mutant form affects the susceptibility to [Dietary Fats co-treated with Choline deficiency]] which results in decreased expression of CSF2 protein (PMID 29246445)
- [Methionine deficiency co-treated with Choline deficiency co-treated with Folic Acid deficiency] results in increased expression of CSF2RA mRNA (PMID 20938992)
- [Methionine deficiency co-treated with Choline deficiency co-treated with Folic Acid deficiency] results in increased expression of CSF2RB2 mRNA (PMID 20938992)
- [Dietary Fats co-treated with Choline deficiency] results in increased expression of CSF3 protein (PMID 29246445)
- PANX1 gene mutant form inhibits the reaction [[Dietary Fats co-treated with Choline deficiency] results in increased expression of CSF3 protein] (PMID 29246445)
- [Methionine deficiency co-treated with Choline deficiency co-treated with Folic Acid deficiency] results in increased expression of CSN3 mRNA (PMID 20938992)
- [Methionine deficiency co-treated with Choline deficiency co-treated with Folic Acid deficiency] results in decreased methylation of CSNK1A1 gene (PMID 20938992)
- [Methionine deficiency co-treated with Choline deficiency co-treated with Folic Acid deficiency] results in decreased methylation of CSNK1D gene (PMID 20938992)
- [Methionine deficiency co-treated with Choline deficiency co-treated with Folic Acid deficiency] results in decreased methylation of CSNK2B gene (PMID 20938992)
- [Methionine deficiency co-treated with Choline deficiency co-treated with Folic Acid deficiency] results in increased methylation of CSRNP2 gene (PMID 20938992)
- [Methionine deficiency co-treated with Choline deficiency co-treated with Folic Acid deficiency] results in increased expression of CSRP1 mRNA (PMID 20938992)
- [Methionine deficiency co-treated with Choline deficiency co-treated with Folic Acid deficiency] results in increased expression of CST8 mRNA (PMID 20938992)
- [Methionine deficiency co-treated with Choline deficiency co-treated with Folic Acid deficiency] results in increased expression of CSTAD mRNA (PMID 20938992)
- [Methionine deficiency co-treated with Choline deficiency co-treated with Folic Acid deficiency] results in increased expression of CSTB mRNA (PMID 20938992)
- [Methionine deficiency co-treated with Choline deficiency co-treated with Folic Acid deficiency] results in decreased methylation of CSTF3 gene (PMID 20938992)
- [Methionine deficiency co-treated with Choline deficiency co-treated with Folic Acid deficiency] results in increased expression of CTBP2 mRNA (PMID 20938992)
- [Methionine deficiency co-treated with Choline deficiency co-treated with Folic Acid deficiency] results in decreased methylation of CTBS gene (PMID 20938992)
- [Choline deficiency co-treated with Folic Acid deficiency co-treated with Methionine deficiency] results in decreased expression of CTH mRNA (PMID 29127188)
- [Methionine deficiency co-treated with Choline deficiency co-treated with Folic Acid deficiency] results in increased expression of CTNNA2 mRNA (PMID 20938992)
- [Methionine deficiency co-treated with Choline deficiency co-treated with Folic Acid deficiency] results in increased expression of CTPS1 mRNA (PMID 20938992)
- [Methionine deficiency co-treated with Choline deficiency co-treated with Folic Acid deficiency] results in increased expression of CTPS2 mRNA (PMID 20938992)
- [Methionine deficiency co-treated with Choline deficiency co-treated with Folic Acid deficiency] results in decreased methylation of CTSC gene (PMID 20938992)
- [Methionine deficiency co-treated with Choline deficiency co-treated with Folic Acid deficiency] results in increased expression of CTSD mRNA (PMID 20938992)
- [Methionine deficiency co-treated with Choline deficiency co-treated with Folic Acid deficiency] results in increased expression of CTSK mRNA (PMID 20938992)
- [Dietary Fats co-treated with Choline deficiency] results in increased expression of CTSS mRNA (PMID 29246445)
- [Methionine deficiency co-treated with Choline deficiency co-treated with Folic Acid deficiency] results in increased expression of CTSS mRNA (PMID 20938992)
- PANX1 gene mutant form inhibits the reaction [[Dietary Fats co-treated with Choline deficiency] results in increased expression of CTSS mRNA] (PMID 29246445)
- [Methionine deficiency co-treated with Choline deficiency co-treated with Folic Acid deficiency] results in increased expression of CTTNBP2 mRNA (PMID 20938992)
- [Methionine deficiency co-treated with Choline deficiency co-treated with Folic Acid deficiency] results in increased methylation of CUL1 gene (PMID 20938992)
- [Methionine deficiency co-treated with Choline deficiency co-treated with Folic Acid deficiency] results in decreased expression of CUL4A mRNA (PMID 20938992)
- [Methionine deficiency co-treated with Choline deficiency co-treated with Folic Acid deficiency] results in decreased methylation of CUL4B gene (PMID 20938992)
- [Methionine deficiency co-treated with Choline deficiency co-treated with Folic Acid deficiency] results in decreased methylation of CUX1 gene (PMID 20938992)
- [Dietary Fats co-treated with Choline deficiency] results in increased expression of CX3CL1 protein (PMID 29246445)
- PANX1 gene mutant form inhibits the reaction [[Dietary Fats co-treated with Choline deficiency] results in increased expression of CX3CL1 protein] (PMID 29246445)
- [Choline deficiency co-treated with Folic Acid deficiency] results in increased expression of CX3CR1 mRNA (PMID 23439872)
- [Methionine deficiency co-treated with Choline deficiency co-treated with Folic Acid deficiency] results in increased expression of CX3CR1 mRNA (PMID 20938992)
- [Methionine deficiency co-treated with Choline deficiency co-treated with Folic Acid deficiency] results in increased methylation of CXADR gene (PMID 20938992)
- alisol A 24-acetate inhibits the reaction [[Methionine deficiency co-treated with Choline deficiency] results in increased expression of CXCL1 protein] (PMID 27773935)
- [Dietary Fats co-treated with Choline deficiency] results in increased expression of CXCL1 protein (PMID 29246445)
- [Methionine deficiency co-treated with Choline deficiency co-treated with Folic Acid deficiency] results in increased expression of CXCL1 mRNA (PMID 20938992)
- [Methionine deficiency co-treated with Choline deficiency] results in increased expression of CXCL1 mRNA (PMID 20697377)
- [Methionine deficiency co-treated with Choline deficiency] results in increased expression of CXCL1 protein (PMID 27773935)
- PANX1 gene mutant form inhibits the reaction [[Dietary Fats co-treated with Choline deficiency] results in increased expression of CXCL1 protein] (PMID 29246445)
- [PANX1 gene mutant form affects the susceptibility to [Dietary Fats co-treated with Choline deficiency]] which results in decreased expression of CXCL12 protein (PMID 29246445)
- [Dietary Fats co-treated with Choline deficiency] results in increased expression of CXCL13 protein (PMID 29246445)
- PANX1 gene mutant form inhibits the reaction [[Dietary Fats co-treated with Choline deficiency] results in increased expression of CXCL13 protein] (PMID 29246445)
- [Methionine deficiency co-treated with Choline deficiency co-treated with Folic Acid deficiency] results in increased expression of CXCL14 mRNA (PMID 20938992)
- [Methionine deficiency co-treated with Choline deficiency co-treated with Folic Acid deficiency] results in increased expression of CXCL16 mRNA (PMID 20938992)
- [Methionine deficiency co-treated with Choline deficiency co-treated with RXRA gene mutant form] results in increased expression of CXCL2 mRNA (PMID 18952117)
- [Methionine deficiency co-treated with Choline deficiency] results in increased expression of CXCL2 mRNA (PMID 20697377, 27984176)
- olaparib inhibits the reaction [[Methionine deficiency co-treated with Choline deficiency] results in increased expression of CXCL2 mRNA] (PMID 27984176)
- [Dietary Fats co-treated with Choline deficiency] results in increased expression of CXCL5 protein (PMID 29246445)
- [Methionine deficiency co-treated with Choline deficiency co-treated with Folic Acid deficiency] results in increased expression of CXCL5 mRNA (PMID 20938992)
- PANX1 gene mutant form inhibits the reaction [[Dietary Fats co-treated with Choline deficiency] results in increased expression of CXCL5 protein] (PMID 29246445)
- [Dietary Fats co-treated with Choline deficiency] results in increased expression of CXCL9 mRNA (PMID 29246445)
- PANX1 gene mutant form inhibits the reaction [[Dietary Fats co-treated with Choline deficiency] results in increased expression of CXCL9 mRNA] (PMID 29246445)
- [Methionine deficiency co-treated with Choline deficiency co-treated with Folic Acid deficiency] results in increased expression of CXCR4 mRNA (PMID 20938992)
- [Methionine deficiency co-treated with Choline deficiency co-treated with Folic Acid deficiency] results in increased expression of CYB5R1 mRNA (PMID 20938992)
- [Methionine deficiency co-treated with Choline deficiency co-treated with Folic Acid deficiency] results in decreased expression of CYB5R3 mRNA (PMID 20938992)
- [Methionine deficiency co-treated with Choline deficiency co-treated with Folic Acid deficiency] results in increased expression of CYBA mRNA (PMID 20938992)
- CYBB protein affects the reaction [[Methionine deficiency co-treated with Choline deficiency] results in increased expression of GPT protein] (PMID 39500482)
- CYBB protein affects the reaction [[Methionine deficiency co-treated with Choline deficiency] results in increased expression of NLRP3 mRNA] (PMID 39500482)
- CYBB protein affects the reaction [[Methionine deficiency co-treated with Choline deficiency] results in increased expression of NLRP3 protein] (PMID 39500482)
- CYBB protein affects the reaction [[Methionine deficiency co-treated with Choline deficiency] results in increased expression of TIMP1 mRNA] (PMID 39500482)
- CYBB protein affects the reaction [[Methionine deficiency co-treated with Choline deficiency] results in increased expression of TIMP1 protein] (PMID 39500482)
- [Dietary Fats co-treated with Choline deficiency] results in increased expression of CYBB mRNA (PMID 29246445)
- [Methionine deficiency co-treated with Choline deficiency] results in increased expression of CYBB mRNA (PMID 39500482)
- [Methionine deficiency co-treated with Choline deficiency] results in increased expression of CYBB protein (PMID 39500482)
- NLRP3 protein affects the reaction [[Methionine deficiency co-treated with Choline deficiency] results in increased expression of CYBB mRNA] (PMID 39500482)
- NLRP3 protein affects the reaction [[Methionine deficiency co-treated with Choline deficiency] results in increased expression of CYBB protein] (PMID 39500482)
- PANX1 gene mutant form inhibits the reaction [[Dietary Fats co-treated with Choline deficiency] results in increased expression of CYBB mRNA] (PMID 29246445)
- Ursolic Acid inhibits the reaction [[Methionine deficiency co-treated with Choline deficiency] results in increased expression of CYBB mRNA] (PMID 39500482)
- Ursolic Acid inhibits the reaction [[Methionine deficiency co-treated with Choline deficiency] results in increased expression of CYBB protein] (PMID 39500482)
- [Methionine deficiency co-treated with Choline deficiency co-treated with Folic Acid deficiency] results in increased methylation of CYC1 gene (PMID 20938992)
- [Methionine deficiency co-treated with Choline deficiency co-treated with Folic Acid deficiency] results in increased methylation of CYFIP1 gene (PMID 20938992)
- [Methionine deficiency co-treated with Choline deficiency co-treated with Folic Acid deficiency] results in increased expression of CYFIP2 mRNA (PMID 20938992)
- [Methionine deficiency co-treated with Choline deficiency co-treated with Folic Acid deficiency] results in decreased methylation of CYLD gene (PMID 20938992)
- [3,4,5,3',4'-pentachlorobiphenyl co-treated with Methionine deficiency co-treated with Choline deficiency] results in increased expression of CYP1A2 mRNA (PMID 28973532)
- [Choline deficiency co-treated with Folic Acid deficiency co-treated with Methionine deficiency] results in decreased expression of CYP1A2 mRNA (PMID 29127188)
- [LEP gene mutant form results in increased susceptibility to [Methionine co-treated with Choline]] which results in decreased expression of CYP1A2 mRNA (PMID 27712037)
- [LEP gene mutant form results in increased susceptibility to [Methionine co-treated with Choline]] which results in decreased expression of CYP1A2 protein (PMID 27712037)
- [Methionine deficiency co-treated with Choline deficiency co-treated with 3,4,5,3',4'-pentachlorobiphenyl] results in increased expression of CYP1A2 mRNA (PMID 28163111)
- [Methionine deficiency co-treated with Choline deficiency co-treated with Folic Acid deficiency] results in increased expression of CYP1B1 mRNA (PMID 20938992)
- [Methionine deficiency co-treated with Choline deficiency co-treated with Folic Acid deficiency] results in increased methylation of CYP1B1 gene (PMID 20938992)
